HOXB7 (Homo sapiens): relations recorded in Comparative Toxicogenomics Database
Pathway Commons computed the links between genes from records about chemicals. Many just mean that two genes share a chemical or a treatment in the cited papers.

HOXB7 has its expression controlled by TGFB1 [PMID 30165855].
HOXB7 is affected by 17beta-estradiol [PMID 23019147, 30165855, 31614463]; 2,2',4,4'-Tetrabromodiphenyl ether [PMID 32653021]; Aroclor 1254 [PMID 16934159]; CHIR 99021 [PMID 31711903]; N(alpha)-methyl-L-tryptophan [PMID 31054353]; S-(1,2-dichlorovinyl)-L-cysteine [PMID 35811015]; Vincristine [PMID 23649840]; abacavir [PMID 31711903]; aflatoxin B1 [PMID 27153756]; all-trans-retinoic acid [PMID 16845368, 21934132]; amosite asbestos [PMID 29626692]; aristolochic acid A [PMID 33212167]; benzo[a]pyrene [PMID 27901495]; bisphenol A [PMID 16029874, 25181051, 31601247]; bleomycin A5 [PMID 21040473]; caffeine [PMID 31711903]; crocidolite asbestos [PMID 29626692]; ethyl methanesulfonate [PMID 23649840]; ethylene glycol [PMID 31711903]; fulvestrant [PMID 31601247]; gold molecular entity [PMID 34973136]; lipopolysaccharide [PMID 35811015]; methanol [PMID 31711903]; methyl methanesulfonate [PMID 23649840]; mono(2-ethylhexyl) phthalate [PMID 31711903].
HOXB7 is affected by nickel atom [PMID 25583101]; nilotinib [PMID 31711903]; phenytoin [PMID 31711903]; temozolomide [PMID 31758290]; testosterone enanthate [PMID 17440010]; thalidomide [PMID 31711903]; triclosan [PMID 30510588]; valproic acid [PMID 23179753, 24896083, 31711903].